rydC
Escherichia coli K-12 MG1655, RegulonDB 14.5

Location: 1491442-1491506, reverse strand
Promoter sequences: the transcription start is the capital letter

Genes in order:
1. rydC (b4597): small regulatory RNA RydC

Transcription units:
- rydC, from promoter rydCp (sigma70), start 0 from rydC, sequence agatggacgtatgggcaaggattatggttttatttatcatacaaataaatataataggcgCttccgatgtagacccgtatt. Strong evidence, PMID 15618228.
